Pathway figure: Association of l-Arginine Supplementation with Markers of Endothelial Function in Patients with Cardiovascular or Metabolic Disorders: A Systematic Review and Meta-Analysis
Paper: PMC6357192
